Reaction: NAD+ + L-Pipecolate <-> NADH + H+ + delta1-Piperideine-2-carboxylate (SABIO-RK)

Azospirillum brasilense: pyrroline-2-carboxylate reductase (EC 1.5.1.1), lhpI (V5YW53). Source: Identification and characterization of trans-3-hydroxy-l-proline dehydratase and Δ(1)-pyrroline-2-carboxylate reductase involved in trans-3-hydroxy-l-proline metabolism of bacteria (PMID 24649405).
  NADH + delta1-Piperideine-2-carboxylate + H+ => L-Pipecolate + NAD+; rate law Michaelis-Menten; recombinant; pH 6.5, 30 °C; kcat/Km(delta1-Piperideine-2-carboxylate) 2.7e+05 ± 1.133e+04 M^-1 s^-1, concentration(NADH) 0.00015 M, Km(delta1-Piperideine-2-carboxylate) 0.0006 ± 5e-06 M, kcat 161.5 ± 6.333 s^-1, concentration(delta1-Piperideine-2-carboxylate) 0 to 0.01 M
  NAD+ + L-Pipecolate => NADH + delta1-Piperideine-2-carboxylate + H+; rate law Michaelis-Menten; recombinant; pH 10.5, 30 °C; kcat/Km(L-Pipecolate) 250 ± 8.333 M^-1 s^-1, Km(L-Pipecolate) 0.0148 ± 0.0021 M, concentration(L-Pipecolate) 0 to 0.01 M, concentration(NAD+) 0.0015 M, kcat 3.7 ± 0.4 s^-1
Colwellia psychrerythraea: 1-pyrroline-2-carboxylate reductase [NAD(P)H] (EC 1.5.1.49).
  NADH + H+ + delta1-Piperideine-2-carboxylate => NAD+ + L-Pipecolate; rate law Michaelis-Menten; recombinant; pH 6.5, 30 °C; concentration(delta1-Piperideine-2-carboxylate) 0 to 0.01 M, Km(delta1-Piperideine-2-carboxylate) 0.0021 ± 0.00017 M, concentration(NADH) 0.00015 M, kcat/Km(delta1-Piperideine-2-carboxylate) 41.83 ± 1.5 M^-1 s^-1, kcat 0.08783 ± 0.004 s^-1